MNXR167083: reaction in the MetaNetX namespace

Reaction: a fatty acid (MNXM1371144) + a 1,2-diacylglycerol (MNXM738568) = a triacylglycerol (MNXM732992) + H2O (WATER)
Not balanced or not checked.

The same reaction in each source database:
- Rhea 35667: a triacylglycerol + H2O = a 1,2-diacylglycerol + a fatty acid + H(+)
